INTERLEUKIN-6 TRANS-SIGNALING SYSTEM IN INTRA-AMNIOTIC INFLAMMATION, PRETERM BIRTH AND PRETERM PREMATURE RUPTURE OF THE MEMBRANES
INTERLEUKIN-6 TRANS-SIGNALING SYSTEM IN INTRA-AMNIOTIC INFLAMMATION, PRETERM BIRTH AND PRETERM PREMATURE RUPTURE OF THE MEMBRANES. Sarah Y. Lee, et al. J Immunol. ;186(5):3226-3236. PMC3800180, F1

In the classic pathway, binding of the IL-6 to its transmembrane receptor IL-6R induces dimerization of the signal transducing receptor subunit gp130 (A). In the trans-signaling pathway, IL-6 binds a soluble form of IL-6R (sIL-6R). The complex IL-6/sIL-6R complex enables activation of cells expressing solely gp130 (B). A soluble form of gp130 (sgp130) selectively blocks trans-signaling (C).

Text mining of the figure suggests these Homo sapiens genes: IL6, IL6ST, LRPPRC, IL6R
